BioModels BIOMD0000000117: Dupont1991_CaOscillation

Organism: cellular organisms
Publication: PMID 1647878
Annotated as: GO:0019722, GO:0048763

This model is according to the paper Signal-induced Ca2+ oscillations: Properties of a model based on Ca2+-induced Ca2+ release. Figure4B in the paper has been reproduced by RoadRunner and MathSBML. Damped Ca2+ oscillations elicited by a transient pulse of InsP3 applied intracellularly to a resting, non-oscillatory cell.

Compartments: extracellular (size 1) GO:0005576; Cytosol (size 1) GO:0005829; intracellular_Ca_storepool (size 1) GO:0044424

Species
- Ca in the cytosol [Cytosol]: symbol z; initial 0.1; CHEBI:29108; KEGG C00076
- Ca in the InsP3-insensitive pool [intracellular_Ca_storepool]: symbol y; initial 1.4; CHEBI:29108; KEGG C00076

Reactions
1. InsP3 modulated release of Ca from the InsP3 sensitive store: (nothing) => Ca in the cytosol [Cytosol]
   rate = v1 * beta * Cytosol
   GO:0006816, GO:0007204
2. Constant input of Ca from the extracellular medium: (nothing) => Ca in the cytosol [Cytosol]
   rate = v0 * Cytosol
   GO:0006816, GO:0007204
3. Leak Ca from pool to cytosol: Ca in the InsP3-insensitive pool [intracellular_Ca_storepool] => Ca in the cytosol [Cytosol]
   rate = kf * y * Cytosol
   GO:0006816, GO:0007204
4. Pumping Ca into the InsP3-insensitive store: Ca in the cytosol [Cytosol] => Ca in the InsP3-insensitive pool [intracellular_Ca_storepool]
   rate = intracellular_Ca_storepool * VM2 * z^n / (K2^n + z^n)
   GO:0005388, GO:0006816, GO:0051481
5. Release of Ca from the pool into the cytosol: Ca in the InsP3-insensitive pool [intracellular_Ca_storepool] => Ca in the cytosol [Cytosol]
   rate = Cytosol * VM3 * y^m / (KR^m + y^m) * z^p / (KA^p + z^p)
   GO:0006816, GO:0007204
6. Transport of cytosolic ca into the extracellular medium: Ca in the cytosol [Cytosol] => (nothing)
   rate = k * z * extracellular
   GO:0006816, GO:0051481

Rules and equations
- beta = flag * 0.96 * exp((-0.2) * (time - tstim))

Parameters
v0 = 1; v1 = 7.3; VM2 = 65; VM3 = 500; KR = 2; KA = 0.9; K2 = 1; kf = 1; k = 10; n = 2; m = 2; p = 4
tstim (stimulation time) = 4; flag = 0

Events
- event_0000001: when time > tstim, set flag = 1